Pathway figure: The combination of HH ligand and PTCH1 releases the inhibition and triggers the activation of Hedgehog signaling pathway
Paper: The Roles of Hedgehog Signaling Pathway in Radioresistance of Cervical Cancer. Chang Liu, et al. Dose Response. 2019 Oct-Dec;17(4):1559325819885293. PMC6820189, F2
